TTF1: pathway-derived functional interactions
Reactome functional interaction network. Organism: Homo sapiens.

- TTF1 acts on [activation, same complex, shared input] TAF1A, TAF1B, TAF1C, TAF1D, TBP, UBTF.
- TTF1 acts on [catalysis] H3-3A, H3C1, H3C15, H4C1.
- TTF1 is functionally linked, without direction, to [same complex, shared input] CAVIN1, CCDC59, CCNH, CDK7, CHD3, CHD4, EHMT2, ERCC2, ERCC3, ERCC6, GTF2H1, GTF2H2, GTF2H3, GTF2H4, GTF2H5, HDAC1, HDAC2, MBD3, MNAT1, MTA1, MTA2, MTA3, POLR1A, POLR1B, POLR1C, POLR1D, POLR1E, POLR1F, POLR1G, POLR1H, POLR2E, POLR2F, POLR2H, POLR2K, POLR2L, RBBP4, RBBP7.
- TTF1 is functionally linked, without direction, to [shared input] ARID4B, BAZ2A, DNMT1, DNMT3B, SAP130, SAP18, SAP30, SAP30BP, SAP30L, SIN3A, SMARCA5, SUDS3.